Caprolactam degradation in Pseudomonas putida
Subsystem of Nogales2020 - Genome-scale metabolic network of Pseudomonas putida (iJN1462) (BioModels BIOMD0000001093), a genome-scale metabolic model of Pseudomonas putida. It holds 1 reaction and 1 gene.
The model assigns no subsystems; reactions are grouped by the KEGG pathway of their KEGG reaction, so a group may be only a fragment of its pathway.

1. 3-hydroxyadipyl-CoA dehydrogenase (NAD+), EC 1.1.1.35, 1.1.1.157
   (3S)-3-Hydroxyadipyl-CoA + NAD+ <=> H+ + NADH + 3-Oxoadipyl-CoA  (cytosol)
   Genes: paaH